Summary of fatty acid and glucose metabolism
Parallel effects of β-adrenoceptor blockade on cardiac function and fatty acid oxidation in the diabetic heart: Confronting the maze. Vijay Sharma, et al. World J Cardiol. 2011 Sep 26;3(9):281-302. PMC3176897, F1

Summary of fatty acid and glucose metabolism. Glucose is taken up by Glut-1 and Glut-4 transporters and is converted by glycolysis to pyruvate which enters the mitochondria to be oxidized, producing acetyl coenzyme A (CoA). Fatty acids are liberated from lipoproteins by lipoprotein lipase (LPL) and taken up by fatty acid translocase (CD36) and fatty acid binding protein (FABP). Long-chain fatty acyl-CoA synthetase (LCAS) converts the fatty acid to a CoA ester which is then taken up by the carnitine shuttle system to the mitochondria. The fatty acyl CoA undergoes β-oxidation, removing two carbons per turn of the cycle and generating acetyl CoA. Acetyl CoA, generated by either pathway, enters the tricarboxylic acid (TCA) cycle to generate reducing equivalents [reduced nicotinamide adenide dinucleotide (NADH)]. These pass electrons to the electron transport chain which creates an electrochemical proton gradient to drive adenosine triphosphate (ATP) synthesis. ATP synthesis is coupled to the systems which create the ATP demand. FACS: Fatty acyl-CoA synthase; CPT: Carnitine palmitoyltransferase; CAT: Carnitine acyl transferase; AGE: Advanced glycosylation end-product; PDH: Pyruvate dehydrogenase; MCT: Monocarboxylate transporter; PDH: Pyruvate dehydrogenase; ADP: Adenosine monophosphate. Modified from: Sharma et al[].

Automatic matches of the figure's words to Homo sapiens gene names (unchecked): LPL, CD36, ACY1, CAT
